Organism: Homo sapiens
Source: PhosphoSitePlus regulatory sites

Modified sites with a known effect (1):
- S140 phosphorylation: SLAEAGGsEIQRVKE | function: molecular association, regulation | process: cytoskeletal reorganization | protein binding: TUBG1 (induced) | PMID 26192437

Protein: CDK5RAP2 (CDK5 regulatory subunit associated protein 2)
Protein type: Cytoskeletal
UniProt: Q96SN8
